Data on one enzyme class from the literature (BRENDA)

Natural substrates and products:
- ATP + H2O + D-allose-[allose-binding protein][side 1] -> ADP + phosphate + D-allose[side 2] + [allose-binding protein][side 1]; Escherichia coli [Castano 2011, Chaudhuri 1999]
- ATP + H2O + D-allose-[D-allose-binding protein][side 1] -> ADP + phosphate + D-allose[side 2] + [D-allose-binding protein][side 1]; Escherichia coli [Kim 1997]

Substrates and products:
- D-allose binding protein can function as a low affinity transporter for D-ribose; Escherichia coli [Castano 2011, Chaudhuri 1999]

Metals and ions:
- Zn2+ (contains zinc); Escherichia coli [Castano 2011, Chaudhuri 1999]

Subunits:
- x * more than 30000, subunit ALBP, calculated from amino acid sequence; Escherichia coli [Castano 2011]

Crystal structure:
- D-allose binding protein bound to D-allose, hanging drop vapor diffusion method, using 40-60% (w/v) monomethyl polyethyleneglycol 550, 0.01 M zinc sulfate, and 0.1 M Mes buffer at pH 6.5; Escherichia coli [Chaudhuri 1999]
- D-allose binding protein in the free form and in complex with D-allose; Escherichia coli [Castano 2011]

Purification:
- Q-Sepharose column chromatography and Superdex 75 gel filtration; Escherichia coli [Castano 2011]

Enzyme: EC 7.5.2.8: ABC-type D-allose transporter.
Protein:
- Escherichia coli [Castano 2011, Kim 1997]
- alsB (P39265); Escherichia coli [Chaudhuri 1999]
Names used:
- ALBP; Escherichia coli [Castano 2011, Chaudhuri 1999]
- allose binding protein (subunit of the D-allose transport system); Escherichia coli [Chaudhuri 1999]
- alsA (ATP-binding component); Escherichia coli [Kim 1997]
- alsB; Escherichia coli [Chaudhuri 1999]
- alsB (D-allose-binding protein component); Escherichia coli [Kim 1997]
- alsBAC; Escherichia coli [Kim 1997]
- alsC (transmembrane protein component); Escherichia coli [Kim 1997]
- D-allose ABC transporter; Escherichia coli [Kim 1997]
- D-allose binding protein (subunit of the D-allose ABC transporter system); Escherichia coli [Castano 2011]
- D-allose transporting ATPase; Escherichia coli [Kim 1997]
- YjcV (transmembrane protein component); Escherichia coli [Kim 1997]
- YjcW (ATP-binding component); Escherichia coli [Kim 1997]
- YjcX (D-allose-binding protein component); Escherichia coli [Kim 1997]

References:
[Castano 2011] Castano, D.; Millet, O. Backbone chemical shifts assignments of D-allose binding protein in the free form and in complex with D-allose (2011), Biomol. NMR Assign., 5, 31-34 .
[Kim 1997] Kim, C.; Song, S.; Park, C. The D-allose operon of Escherichia coli K-12 (1997), J. Bacteriol., 179, 7631-7637 .
[Chaudhuri 1999] Chaudhuri, B.N.; Ko, J.; Park, C.; Jones, T.A.; Mowbray, S.L. Structure of D-allose binding protein from Escherichia coli bound to D-allose at 1.8 A resolution (1999), J. Mol. Biol., 286, 1519-1531 .